nr3c2 (ZFIN:ZDB-GENE-060531-23)
GO-CAM causal activity model. Organism: Danio rerio.

Annotated activities:
- nr3c2 acts causally upstream of or within response to steroid hormone [direct assay: PMID 29970600]
- nr3c2 acts causally upstream of or within multicellular organismal response to stress [expression pattern: PMID 25748166]
- nr3c2 has nuclear steroid receptor activity [direct assay: PMID 20932876]
- nr3c2 has steroid hormone binding [direct assay: PMID 29970600]